a cis,cis-delta5,17-C36:2-[acp] (cpd28426) in ModelSEED biochemistry

formula C50H92N3O9PR2S, charge 0; SMILES *[NH2+][C@@H](COP(=O)([O-])OCC(C)(C)[C@@H](O)C(=O)NCCC(=O)NCCSC(=O)CCC/C=C\CCCCCCCCCC/C=C\CCCCCCCCCCCCCCCCCC)C(*)=O

Synonyms: cis-cis-D5-17-C36-2-ACPs

MetaCyc cis-cis-D5-17-C36-2-ACPs

Formed in:
- NADH + H+ + a trans-delta2-cis,cis-5,17-C36:3-[acp] <=> NAD + a cis,cis-delta5,17-C36:2-[acp] (rxn26584, EC 1.3.1.10)
Consumed in:
- Malonyl-acyl-carrierprotein- + a cis,cis-delta5,17-C36:2-[acp] <=> CO2 + Holo-ACP-Synthases + a cis,cis-delta7,19-3-oxo-C38:2-[acp] (rxn26717, EC 2.3.1.179)
- Malonyl-acyl-carrierprotein- + a cis,cis-delta5,17-C36:2-[acp] <=> CO2 + ACP + a cis,cis-delta7,19-3-oxo-C38:2-[acp] (rxn45597)